Stabilizing and destabilizing signals for Tregs
Treg destabilization and reprogramming: implications for cancer immunotherapy. David H. Munn, et al. Cancer Res. 2018 Sep 15;78(18):5191-5199. PMC6139039, F1

(A) Treg destabilizing signals. During immune-mediated inflammation, activated DCs secrete IL-6 and ligate the TCR on Tregs. In the same milieu, activated effector T cells produce IFNγ. Through various intermediate pathways, these upstream signals result in activation of PI3K; phosphorylation of Akt on the activating S473 and T308 sites; and activation of mTOR (mTORC1 and mTORC2 complexes). mTOR activation also feeds back to activate Akt, so the pathway functions as a loop. Activated Akt phosphorylates and inactivates the transcription factors FoxO3a and FoxO1, contributing to down-regulation of a suite of Treg-associated genes, and inhibition of the Treg suppressor phenotype. The IL-6-receptor, via induction of miR-17, also inhibits the transcription factor Eos, which is a binding partner for Foxp3, further destabilizing the suppressive phenotype. (B) Dominant stabilizing signals. In the tumor microenvironment, tolerogenic DCs and other APCs may express IDO (e.g., in response to local IFNγ, or induced by apoptotic cells). IDO degrades local tryptophan, activating the amino-acid sensitive kinase GCN2, which can inhibit mTOR. Low tryptophan and other metabolic deficiency states (e.g., low glucose) in the tumor microenvironment may also depress mTOR signaling. Surface receptors such as neuropilin-1 and PD-1 activate the PTEN phosphatase, which inhibits PI3K activity. In the absence of PI3K and mTORC2 activity, Akt is not phosphorylated and activated. Without Akt activity, FoxO1 and FoxO3a are allowed to remain active, and the Tregs are not destabilized. The FoxO1/FoxO3a axis also appears to feed back and up-regulate PD-1 and PTEN expression, thereby creating a self-reinforcing loop the stabilizes the suppressive Treg phenotype.

Text mining of the figure suggests these Homo sapiens genes: IFNG, EOS, FOXP3, CTLA4, SEMA4A, NRP1, PTEN
